Target: UTP18
Organism: Homo sapiens
Identifier: Q9Y5J1
Protein name: U3 small nucleolar RNA-associated protein 18 homolog

Regulation collected from pathway and interaction resources:
- Signalling regulators without a cited paper, each activates UTP18: AKT1, STK17A [Wang]; CSNK2A1 [PhosphoNetworks, Wang]

Intercellular roles and location: intracellular, transmembrane